Akr1b7 (MGI:MGI:101918)
GO-CAM causal activity model. Organism: Mus musculus.

Annotated activities:
- Akr1b7 acts causally upstream of or within lipid metabolic process [author statement supported by traceable reference: PMID 14739254]
Other statements:
- Akr1b7 (located in mitochondrion) [high throughput direct assay: PMID 18614015]